pth1r (ZFIN:ZDB-GENE-991123-8)
GO-CAM causal activity model. Organism: Danio rerio.

Annotated activities:
- pth1r acts causally upstream of or within positive regulation of inositol phosphate biosynthetic process [PMID 10497171]
- pth1r acts causally upstream of or within dorsal aorta development [PMID 23559631]
- pth1r has parathyroid hormone receptor activity [PMID 10497171]
- pth1r has peptide hormone binding [PMID 10497171]